SEED subsystem: Menaquinone and Phylloquinone Biosynthesis

Menaquinone (MK; vitamin K2)is derived from the common branch-point intermediate, chorismate, of the shikimate pathway in bacteria. It is a lipid-soluble molecule that serves important biological functions. In most anaerobes and all Gram-positive aerobes, menaquinone is the sole electron transporter in the respiratory chain and is essential for their survival. It also serves as an electron carrier in facultative Gram-negative aerobes, such as Escherichia coli, but only during their anaerobic growth. In contrast, menaquinone is a vitamin (K2) in humans and animals; it plays a totally different role, serving as an enzyme cofactor involved in glutamate -carboxylation that is essential in blood clotting. Due to its absence in humans and animals, menaquinone biosynthesis is an appealing target for development of antibiotics for pathogenic microbes that depend on the naphthoquinone for survival, such as Mycobacterium tuberculosis.
Menaquinone differs from phylloquinone by the presence of a partly unsaturated, predominantly C-40 side chain rather than a mostly saturated, C-20 phytol side chain. With this exception, the synthesis of the naphthalene nucleus in phylloquinone and menaquinone is expected to include similar steps.
Phylloquinone (vitamin K) is found mainly in green plants and plays an important function in blood coagulation.
The genes encoding the enzymes involved in the conversion of chorismate to menaquinone have been cloned in Escherichia coli and Bacillus subtilis.
Six genes, designated menA, -B, -C, -D, -E, and -F, have been implicated in the biosynthesis of MK from chorismate and 2-ketoglutarate. Five of these, menB, -C, -D, -E, and -F, all clustered at 51 min on the Escherichia coli chromosome, are responsible for the conversion of chorismate and 2-ketoglutarate to the soluble naphthalenoid aromatic compound 1,4-dihydroxy-2-naphthoic acid (DHNA). In a subsequent reaction, the DHNA is attached to the membrane-bound octaprenylpyrophosphate and results in the formation of demethylmenaquinone (DMK by the product of gene menA ( see Diagram).

===============Variant codes:===================

1.0 - Organisms, containing the complete set of all Menaquinone and Phylloquinone Biosynthesis genes (see diagram);

1.x Organisms, which definitely have the Menaquinone and Phylloquinone Biosynthesis but some genes in the pathway are missed. Mostly thise is gene ubiE coding two methyltransferases on the last 2 steps of the pathway. In Anabaena variabilis ATCC 29413 and in Trichodesmium erythraeum IMS101 the absense of menB should be caused by very uncomplete genome. Same - for Crocosphaera watsonii WH 8501 (315 contigs).;

2.0 - Organisms (Mycobacterium and Corynebacterium ) missing the first step enzyme- menF-Menaquinone-specific isochorismate synthase (EC 5.4.4.2);

(-1) no Menaquinone or Phylloquinone Biosynthesis ( as in Saccharomyces cerevisiae); gene ubiE is shown in some of these organisms because its product-Ubiquinone/menaquinone biosynthesis methyltransferase UbiE/COQ5 (EC 2.1.1.-) - participates in Ubiquinone biosynthesis as well.

Literature:
Identification and characterization of (1R,6R)-2-succinyl-6-hydroxy-2,4-cyclohexadiene-1-carboxylate synthase in the menaquinone biosynthesis of Escherichia coli. Jiang M Biochemistry 2008 Mar 18, PMID 18284213
Menaquinone biosynthesis in Escherichia coli: identification of 2-succinyl-5-enolpyruvyl-6-hydroxy-3-cyclohexene-1-carboxylate as a novel intermediate and re-evaluation of MenD activity. Jiang M Biochemistry 2007 Sep 25, PMID 17760421
Biosynthesis of menaquinone (vitamin K2) and ubiquinone (coenzyme Q): a perspective on enzymatic mechanisms. Meganathan R Vitamins and hormones 2001, PMID 11153266
Menaquinone (vitamin K2) biosynthesis: localization and characterization of the menA gene from Escherichia coli. Suvarna K Journal of bacteriology 1998 May, PMID 9573170
Evolution of structure and function in the o-succinylbenzoate synthase/N-acylamino acid racemase family of the enolase superfamily. Glasner ME Journal of molecular biology 2006 Jun 30, PMID 16740275